Organism: Homo sapiens
Category: Metabolite Pathway / Drug Action

Compounds and other labels in the diagram
Nitrite

Pathway: Nitrite Drug Metabolism Action Pathway (SMP0144871, PW146539)